Fpr3 (MGI:MGI:1194495)
Organism: Mus musculus
Type: Gene Ontology causal activity model

Annotated activities:
- Fpr3 acts causally upstream of or within G protein-coupled receptor signaling pathway [PMID 12470609]
- Fpr3 acts causally upstream of or within chemotaxis [PMID 12470609]
- Fpr3 has signaling receptor activity [PMID 12218158]